Equation: 9,9',15-tri-cis-zeta-carotene = 9,9'-di-cis-zeta-carotene
Left side:
- 9,9',15-tri-cis-zeta-carotene [9,9',15-tri-cis-ζ-carotene]: CHEBI:48717; formula C40H60, charge 0; SMILES CC(C)=CCC/C(C)=C/CC/C(C)=C\C=C\C(C)=C\C=C/C=C(C)/C=C/C=C(/C)CC/C=C(\C)CCC=C(C)C
Right side:
- 9,9'-di-cis-zeta-carotene [9,9'-di-cis-ζ-carotene]: CHEBI:48716; formula C40H60, charge 0; SMILES CC(C)=CCC/C(C)=C/CC/C(C)=C\C=C\C(C)=C\C=C\C=C(C)\C=C\C=C(\C)CC/C=C(\C)CCC=C(C)C
Reaction SMILES (left to right): CC(C)=CCC/C(C)=C/CC/C(C)=C\C=C\C(C)=C\C=C/C=C(C)/C=C/C=C(/C)CC/C=C(\C)CCC=C(C)C>>CC(C)=CCC/C(C)=C/CC/C(C)=C\C=C\C(C)=C\C=C\C=C(C)\C=C\C=C(\C)CC/C=C(\C)CCC=C(C)C
Status: approved, chemically balanced.

Enzymes curated in Swiss-Prot (2 proteins, 2 organisms):
- Arabidopsis thaliana (Mouse-ear cress): Z-ISO (Q9SAC0; experimental; PMID:20335404)
- Zea mays (Maize): (B4FHU1; experimental; PMID:20335404)

Literature: PMID:17434985, PMID:20335404

Enzyme classification: EC 5.2.1.12, zeta-carotene isomerase
Gene Ontology function: GO:0090471 9,15,9'-tri-cis-zeta-carotene isomerase activity
Cross-references: MetaCyc RXN-11354; KEGG R09655
Rhea entry RHEA:30967.
